Data on one enzyme class from the literature (BRENDA) (part 2 of 2)
Reaction: an all-trans-retinyl fatty acyl ester + H2O = 11-cis-retinol + a fatty acid

Source tissue:
- enzyme homologue RPE65c is expressed in retinal Müller cells, not in the retinal pigment epithelium. Zebrafish is a cone-dominant species with 79% cones and 21% rods; Danio rerio [Takahashi 2012]
- isoform RPE65c is not detected in the retinal pigment epithelium; Danio rerio [Takahashi 2011a]
- melanocytes do not express this enzyme at the protein level; Homo sapiens [Amann 2012]
- brain (13cIMH expression is detected in the periventricular grey zone of the optic tectum and torus longitudinalis, at the fasciculus longitudinalis medialis in the medulla oblongata, and at the periventricular pretectum); Danio rerio [Takahashi 2011b]
- cone; Mus musculus, Homo sapiens [Kolesnikov 2018]
- epithelium; Gallus gallus, Danio rerio, Petromyzon marinus [Takahashi 2012, Poliakov 2012]
- eye; Mus musculus [Lyubarsky 2005]
- liver; Sus scrofa, Bos taurus [Cooper 1988, Mata 1996]
- Ma-Mel-01 cell; Homo sapiens [Amann 2012]
- Ma-Mel-04 cell; Homo sapiens [Amann 2012]
- Ma-Mel-05 cell; Homo sapiens [Amann 2012]
- Ma-Mel-11 cell; Homo sapiens [Amann 2012]
- Ma-Mel-12 cell; Homo sapiens [Amann 2012]
- Ma-Mel-17 cell; Homo sapiens [Amann 2012]
- Ma-Mel-19 cell; Homo sapiens [Amann 2012]
- Ma-Mel-37b cell; Homo sapiens [Amann 2012]
- Ma-Mel-42b cell; Homo sapiens [Amann 2012]
- Ma-Mel-47 cell; Homo sapiens [Amann 2012]
- Ma-Mel-52 cell; Homo sapiens [Amann 2012]
- melanoma cell (malignant melanoma cells are able to esterify all-trans retinol and subsequently isomerize all-trans retinyl esters into 11-cis retinol, whereas melanocytes are not able to catalyze these reactions); Homo sapiens [Amann 2012]
- MeWo cell; Homo sapiens [Amann 2012]
- Mueller cell; Danio rerio [Takahashi 2011a, Takahashi 2012]
- optic cup; Mus musculus, Bos taurus [Moiseyev 2003, Maiti 2006]
- QBI-293A cell; Homo sapiens [Chen 2006, Nikolaeva 2010]
- retina; Gallus gallus, Danio rerio, Bos taurus, Petromyzon marinus [Bustamante 1995, Takahashi 2011a, Travis 2010, Takahashi 2012, Poliakov 2012]
- retina (inner); Danio rerio [Takahashi 2012]
- retinal pigment epithelial cell; Bos taurus, Mus musculus, Gallus gallus [Kiser 2010, Gollapalli 2003, Moiseyev 2003, Poliakov 2011, Mata 2004, Yuan 2010, Travis 2010]
- retinal pigment epithelium; Homo sapiens, Bos taurus, Mus musculus, Gallus gallus, Petromyzon marinus [Blaner 1987, Blaner W.S.; Prystowsky 1984, Mata 1998, Mata 1996, Jin 2005, Radu 2008, Guignard 2010, Golczak 2010, Kiser 2009, Lyubarsky 2005, Nikolaeva 2009, Takahashi 2005, McBee 2001, Moiseyev 2006, Moiseyev 2008, Travis 2010, Redmond 1998, Redmond 2005, Takahashi 2012, Poliakov 2012]
- retinal pigment epithelium (membrane); Gallus gallus [Bustamante 1995]
- retinal pigment epithelium cell; Bos taurus, Mus musculus [Jin 2005, Lopes 2011]
- SK-MEL-23 cell; Homo sapiens [Amann 2012]
- UKRV-Mel-06a cell; Homo sapiens [Amann 2012]
- UKRV-Mel-2 cell; Homo sapiens [Amann 2012]
- UKRV-Mel-21a cell; Homo sapiens [Amann 2012]
- UKRV-Mel-27 cell; Homo sapiens [Amann 2012]
- UKRV-Mel-31 cell; Homo sapiens [Amann 2012]

Post-translational modification:
- no modification (Rpe65 is not palmitoylated nor does it appear to undergo other post-translational modifications at significant stoichiometry); Bos taurus [Yuan 2010]

Variants:
- mutant enzymes' recombinant expression levels, overview; Homo sapiens [Takahashi 2014]
- rgt-/-knock-out mice, rpe65-/-knock-out mice; Mus musculus [Radu 2008]
- A132T (50% activity compared to the wild type enzyme); Homo sapiens [Redmond 2005]
- A434V (55% activity compared to the wild type enzyme); Homo sapiens [Redmond 2005]
- C106Y (site-directed mutagenesis, the mutant exhibits 16% reduced activity compared to the wild-type enzyme); Homo sapiens [Takahashi 2014]
- C106Y/K297G (site-directed mutagenesis, the mutant exhibits 26% reduced activity compared to the wild-type enzyme); Homo sapiens [Takahashi 2014]
- C231S (55% activity compared to the wild type enzyme); Homo sapiens [Redmond 2005]
- C329S (26% activity compared to the wild type enzyme); Homo sapiens [Redmond 2005]
- C329S/C330S (less than 2% activity compared to the wild type enzyme); Homo sapiens [Redmond 2005]
- C330T (83% activity compared to the wild type enzyme); Homo sapiens [Redmond 2005]
- C330T (site-directed mutagenesis, the mutant exhibits 27% reduced activity compared to the wild-type enzyme); Homo sapiens [Takahashi 2014]
- C330Y (inactive); Bos taurus [Jin 2005]
- C330Y (less than 2% activity compared to the wild type enzyme); Homo sapiens [Redmond 2005]
- E417A (less than 2% activity compared to the wild type enzyme); Homo sapiens [Redmond 2005]
- E417D (the mutation alters the sub-cellular localization of the protein from membrane to the cytosol. The mutant show 5fold reduced activity compared to the wild type enzyme); Homo sapiens [Nikolaeva 2010]
- E417D (the mutation decreases the stability of RPE65 and alters its sub-cellular localization, the mutant retains partial enzymatic activity (the amount of 11-cis retinol generated by E417D is approximately 5fold lower than the amount generated by wild type RPE65)); Homo sapiens [Nikolaeva 2010]
- E417Q (less than 2% activity compared to the wild type enzyme); Homo sapiens [Redmond 2005]
- E417Q (the mutation decreases the stability of RPE65 and alters its sub-cellular localization, the mutant abolishes isomerohydrolase activity. The mutation causes blindness in Leber congenital amaurosis patients); Homo sapiens [Nikolaeva 2010]
- E417Q (the mutation is identified in patients with Leber congenital amaurosis, decreases the stability of RPE65, alters its sub-cellular localization from membrane to the cytosol and abolishes isomerohydrolase activity); Homo sapiens [Nikolaeva 2010]
- F103L (site-directed mutagenesis, the mutation reverses the enzyme isomerization product specificity from formation of 11-cis-retinol to 13-cis-retinol, product of EC 3.1.1.90. Formation of 95.7% 13-cis-retinol and 4.3% 11-cis-retinol); Danio rerio [Takahashi 2012]
- F61L (the mutant shows 1.02% activity compared to the wild type enzyme); Homo sapiens [Redmond 2010]
- F61W (the mutant shows 1.28% activity compared to the wild type enzyme); Homo sapiens [Redmond 2010]
- F61Y (the mutant shows 7.57% activity compared to the wild type enzyme); Homo sapiens [Redmond 2010]
- G40S (less than 2% activity compared to the wild type enzyme); Homo sapiens [Redmond 2005]
- G528V (less than 2% activity compared to the wild type enzyme); Homo sapiens [Redmond 2005]
- H180A (less than 2% activity compared to the wild type enzyme); Homo sapiens [Redmond 2005]
- H180A (the mutant shows about 20% decreased protein levels and abolished enzymatic activity); Homo sapiens [Takahashi 2005]
- H182A (10% activity compared to the wild type enzyme); Homo sapiens [Redmond 2005]
- H182Y (10% activity compared to the wild type enzyme); Homo sapiens [Redmond 2005]
- H241A (less than 2% activity compared to the wild type enzyme); Homo sapiens [Redmond 2005]
- H241A (the mutant shows about 80% decreased protein levels and abolished enzymatic activity and significantly decreased protein stabilities in the presence of cycloheximide); Homo sapiens [Takahashi 2005]
- H313A (less than 2% activity compared to the wild type enzyme); Homo sapiens [Redmond 2005]
- H313A (the mutant shows about 10% decreased protein levels and abolished enzymatic activity and significantly decreased protein stabilities in the presence of cycloheximide); Homo sapiens [Takahashi 2005]
- H527A (less than 2% activity compared to the wild type enzyme); Homo sapiens [Redmond 2005]
- H527A (the mutant shows about 20% decreased protein levels and abolished enzymatic activity and significantly decreased protein stabilities in the presence of cycloheximide); Homo sapiens [Takahashi 2005]
- H68A (less than 2% activity compared to the wild type enzyme); Homo sapiens [Redmond 2005]
- H68Y (less than 2% activity compared to the wild type enzyme); Homo sapiens [Redmond 2005]
- I220M (site-directed mutagenesis, the mutant exhibits 38% reduced activity compared to the wild-type enzyme); Homo sapiens [Takahashi 2014]
- K222M (site-directed mutagenesis, the mutation reverses the enzyme isomerization product specificity from formation of 11-cis-retinol to 13-cis-retinol, product of EC 3.1.1.90. Formation of 55.1% 13-cis-retinol and 44.9% 11-cis-retinol); Danio rerio [Takahashi 2012]
- K294T (16% activity compared to the wild type enzyme); Homo sapiens [Redmond 2005]
- K297G (site-directed mutagenesis, the mutant exhibits 1.7fold increased activity compared to the wild-type enzyme); Homo sapiens [Takahashi 2014]
- K297G/L510M (site-directed mutagenesis, the mutant exhibits 45% increased activity compared to the wild-type enzyme); Homo sapiens [Takahashi 2014]
- K297G/N302I (site-directed mutagenesis, the mutant exhibits 7.7% increased activity compared to the wild-type enzyme); Homo sapiens [Takahashi 2014]
- K297G/S533A (site-directed mutagenesis, the mutant exhibits 18% increased activity compared to the wild-type enzyme); Homo sapiens [Takahashi 2014]
- L133S (site-directed mutagenesis, the mutation reverses the enzyme isomerization product specificity from formation of 11-cis-retinol to 13-cis-retinol, product of EC 3.1.1.90. Formation of 71-3% 13-cis-retinol and 28.7% 11-cis-retinol); Danio rerio [Takahashi 2012]
- L510M (site-directed mutagenesis, the mutant exhibits 29% reduced activity compared to the wild-type enzyme); Homo sapiens [Takahashi 2014]
- N170K (site-directed mutagenesis, the mutant exhibits 1.6fold increased activity compared to the wild-type enzyme); Homo sapiens [Takahashi 2014]
- N170K/C330T (site-directed mutagenesis, the mutant exhibits 15% reduced activity compared to the wild-type enzyme); Homo sapiens [Takahashi 2014]
- N170K/I220M (site-directed mutagenesis, the mutant exhibits 69% reduced activity compared to the wild-type enzyme); Homo sapiens [Takahashi 2014]
- N170K/K297G (site-directed mutagenesis, the mutant exhibits 67% increased activity compared to the wild-type enzyme); Homo sapiens [Takahashi 2014]
- N170K/Q497P (site-directed mutagenesis, the mutant exhibits 16% increased activity compared to the wild-type enzyme); Homo sapiens [Takahashi 2014]
- N302I (site-directed mutagenesis, the mutant exhibits 25% increased activity compared to the wild-type enzyme); Homo sapiens [Takahashi 2014]
- P363T (the mutation is identified in patients with Leber's congenital amaurosis, significantly decreases the stability of the enzyme, alters subcellular localization mainly to the plasma membrane and abolishes its isomerohydrolase activity); Homo sapiens [Chen 2006]
- Q497P (site-directed mutagenesis, the mutant exhibits 26% reduced activity compared to the wild-type enzyme); Homo sapiens [Takahashi 2014]
- R44Q (less than 2% activity compared to the wild type enzyme); Homo sapiens [Redmond 2005]
- R91W (the mutation from patients with retinal dystrophies decreases the stability of RPE65 protein and abolishes its isomerohydrolase activity. The mutant shows significantly decreased protein levels but unchanged mRNA levels and has a half-life of less than 2 h when expressed in 293A cells compared with the wild type); Homo sapiens [Takahashi 2006]
- S533A (site-directed mutagenesis, the mutant exhibits 23% increased activity compared to the wild-type enzyme); Homo sapiens [Takahashi 2014]
- T147A (the mutant shows 12.63% activity compared to the wild type enzyme); Homo sapiens [Redmond 2010]
- T147C (the mutant shows 20.18% activity compared to the wild type enzyme); Homo sapiens [Redmond 2010]
- T147G (the mutant shows 30.02% activity compared to the wild type enzyme); Homo sapiens [Redmond 2010]
- T147S (the mutant shows 84% activity compared to the wild type enzyme); Homo sapiens [Redmond 2010]
- T147V (inactive); Homo sapiens [Redmond 2010]
- T147W (inactive); Homo sapiens [Redmond 2010]
- T147Y (inactive); Homo sapiens [Redmond 2010]
- T39R (site-directed mutagenesis, the mutant exhibits 22% increased activity compared to the wild-type enzyme); Homo sapiens [Takahashi 2014]
- T39R/N170K (site-directed mutagenesis, the mutant exhibits 39% increased activity compared to the wild-type enzyme); Homo sapiens [Takahashi 2014]
- T39R/N170K/C330T (site-directed mutagenesis, the mutant exhibits 8.4% increased activity compared to the wild-type enzyme); Homo sapiens [Takahashi 2014]
- T39R/N170K/C330T/Q497P (site-directed mutagenesis, the mutant exhibits 23% reduced activity compared to the wild-type enzyme); Homo sapiens [Takahashi 2014]
- T39R/N170K/I220M (site-directed mutagenesis, the mutant exhibits 10% increased activity compared to the wild-type enzyme); Homo sapiens [Takahashi 2014]
- T39R/N170K/I220M/Q497P (site-directed mutagenesis, the mutant exhibits 8.6% increased activity compared to the wild-type enzyme); Homo sapiens [Takahashi 2014]
- T39R/N170K/Q497P (site-directed mutagenesis, the mutant exhibits 11% increased activity compared to the wild-type enzyme); Homo sapiens [Takahashi 2014]
- W331F (the mutant shows 8.34% activity compared to the wild type enzyme); Homo sapiens [Redmond 2010]
- W331L (inactive); Homo sapiens [Redmond 2010]
- W331Q (inactive); Homo sapiens [Redmond 2010]
- W331Y (the mutant shows 26.72% activity compared to the wild type enzyme); Homo sapiens [Redmond 2010]
- Y144D (the mutation is identified in patients with Leber's congenital amaurosis, significantly decreases the stability of the enzyme, alters subcellular localization mainly to the plasma membrane and abolishes its isomerohydrolase activity); Homo sapiens [Chen 2006]
- Y239C (inactive); Homo sapiens [Redmond 2010]
- Y239D (inactive); Homo sapiens [Redmond 2010]
- Y239F (inactive); Homo sapiens [Redmond 2010]
- Y239L (inactive); Homo sapiens [Redmond 2010]
- Y239S (inactive); Homo sapiens [Redmond 2010]
- Y239T (inactive); Homo sapiens [Redmond 2010]
- Y239W (inactive); Homo sapiens [Redmond 2010]
- Y275F (the mutant shows 14.44% activity compared to the wild type enzyme); Homo sapiens [Redmond 2010]
- Y275I (inactive); Homo sapiens [Redmond 2010]
- Y275W (inactive); Homo sapiens [Redmond 2010]
- Y368F (56% activity compared to the wild type enzyme); Homo sapiens [Redmond 2005]
- Y368H (inactive); Bos taurus [Jin 2005]
- Y368H (less than 3% activity compared to the wild type enzyme); Homo sapiens [Redmond 2005]
- Y368H (the mutation from patients with retinal dystrophies decreases the stability of RPE65 protein and abolishes its isomerohydrolase activity. The mutant shows significantly decreased protein levels but unchanged mRNA levels and has a half-life of less than 6 h when expressed in 293A cells compared with the wild type); Homo sapiens [Takahashi 2006]
- Y58N (site-directed mutagenesis, the mutation completely reverses the enzyme isomerization product specificity from formation of 11-cis-retinol to 13-cis-retinol, product of EC 3.1.1.90. Exclusive formation of 13-cis-retinol); Danio rerio [Takahashi 2012]

Subunits:
- x * 60927, calculated from amino acid sequence; Gallus gallus [Moiseyev 2008]
- x * 61000, SDS-PAGE; Homo sapiens [Redmond 2005]
- x * 61000, estimated from SDS-PAGE; Danio rerio [Takahashi 2011b]
- x * 65000, SDS-PAGE; Bos taurus [Kiser 2010]
- x * about 60000, SDS-PAGE; Bos taurus [Gollapalli 2003]
- x * about 65000, SDS-PAGE; Mus musculus [Lyubarsky 2005]
- dimer (x-ray crystallography); Bos taurus [Kiser 2009]

Molecular weight:
- 60927 Da (x * 60927, calculated from amino acid sequence); Gallus gallus [Moiseyev 2008]
- 61000 Da (x * 61000, SDS-PAGE); Homo sapiens [Redmond 2005]
- 61000 Da (x * 61000, estimated from SDS-PAGE); Danio rerio [Takahashi 2011b]
- 65000 Da (x * 65000, SDS-PAGE); Bos taurus [Kiser 2010]

pH optimum:
- 8; Homo sapiens [Blaner 1987]
- 8-9; Sus scrofa [Cooper 1988]

pH range:
- 5-9 (pH 5.0: 38.7% of maximal activity, pH 9.0: 46.1% of maximal activity); Homo sapiens [Blaner 1987]

Stability:
- 0.1% (w/v) CHAPS is optimal for solubilizing RPE65 while preserving its enzymatic activity; Gallus gallus [Nikolaeva 2009]
- RPE65 is a relatively stable protein with a half-life longer than 10 h in the presence of cycloheximide; Homo sapiens [Chen 2006]
- wild type RPE65 has a half-life of more than 10 h after the addition of cycloheximide; Homo sapiens [Takahashi 2005]
- wild type RPE65 is a fairly stable protein, with an apparent half-life longer than 10 h, when expressed in 293A cells; Homo sapiens [Takahashi 2006]

Crystal structure:
- hanging drop vapor diffusion method; Bos taurus [Kiser 2009]
- hanging drop vapor diffusion method, using 100 mM MES, pH 6.0, 30% (w/v) polyethylene glycol 200, and 2 mM dithiothreitol, at 22°C; Homo sapiens [Golczak 2010]

Cloning:
- DNA and amino acid seuence determination and analysis, phylogenetic analyis and tree, and sequence comparisons, expression in HEK293-F cells; Petromyzon marinus [Poliakov 2012]
- expressed in 293-F cells; Homo sapiens [Redmond 2005]
- expressed in 293A cells; Danio rerio [Takahashi 2011a]
- expressed in 293A-lecithin retinol acyltransferase cells; Danio rerio [Takahashi 2011b]
- expressed in 293A-LRAT cells; Gallus gallus, Homo sapiens, Bos taurus [Nikolaeva 2009, Takahashi 2005, Moiseyev 2006]
- expressed in baculovirus-infected Sf9 cells; Mus musculus [Mata 2004]
- expressed in Escherichia coli and in 293A-LRAT cells; Gallus gallus, Homo sapiens, Bos taurus [Moiseyev 2008]
- expressed in HEK-293-LRAT cells; Gallus gallus [Nikolaeva 2011]
- expressed in HEK-293T cells; Gallus gallus [Yuan 2010]
- expressed in in baculovirus-infected Sf9 cells and in several 293T cell lines; Bos taurus [Jin 2005]
- expressed in QBI-293A cells; Homo sapiens [Takahashi 2006, Nikolaeva 2010]
- expressed in Sf9 cells and in 29T cells; Homo sapiens [Guignard 2010]
- expression of wild-type enzyme and mutants in HEK-293A cells; Danio rerio [Takahashi 2012]
- recombinant expression in HEK-293A cells; Gallus gallus [Takahashi 2012]
- recombinant expression of wild-type and mutant enzymes in HEK-293A-LRAT cells; Homo sapiens [Takahashi 2014]
- transfection of HEK293-F cells; Homo sapiens [Eroglu 2016]

Purification:
- DEAE-Sepharose column chromatography; Bos taurus, Gallus gallus [Moiseyev 2006, Moiseyev 2008]
- DEAE-Sepharose column chromatography and phenyl-Sepharose CL-4B column chromatography; Bos taurus [Gollapalli 2003]
- Ni-NTA agarose column chromatography, gel filtration; Gallus gallus [Nikolaeva 2011]
- Ni-NTA column chromatography; Gallus gallus [Nikolaeva 2009]
- Ni-NTA resin column chromatography; Danio rerio [Takahashi 2011b]
- purified from native bovine RPE microsomes in the presence of octyltetraoxyethylene. Triton X-100 and CHAPS are the most effective agents for extracting RPE65 from microsomal membranes; Bos taurus [Kiser 2010]

Enzyme: EC 3.1.1.64: retinoid isomerohydrolase.
Names used:
- 13-cis isomerohydrolase; Danio rerio [Takahashi 2011b]
- 13cIMH; Danio rerio [Takahashi 2011b]
- all-trans-REH; Mus musculus [Radu 2008]
- all-trans-retinyl-palmitate hydrolase; Homo sapiens [Takahashi 2006]
- IMH; Mus musculus [Mata 2004]
- isomerohydrolase; Bos taurus, Mus musculus, Gallus gallus, Danio rerio, Homo sapiens, Petromyzon marinus [Gollapalli 2003, Moiseyev 2003, Mata 2004, Takahashi 2012, Takahashi 2014, Poliakov 2012]
- Retinoid isomerase; Homo sapiens, Gallus gallus, Bos taurus [Nikolaeva 2010, Travis 2010]
- retinoid isomerohydrolase; Homo sapiens [Takahashi 2014]
- retinol hydrolase (ambiguous); Homo sapiens [Takahashi 2006]
- retinol isomerase-2; Gallus gallus [Travis 2010]
- retinol isomerohydrolase; Gallus gallus, Homo sapiens, Bos taurus [Moiseyev 2008]
- RPE isomerase; Mus musculus [Lopes 2011]
- Rpe65; Bos taurus, Homo sapiens, Gallus gallus, Mus musculus, Danio rerio, Petromyzon marinus [Jin 2005, Chen 2006, Takahashi 2006, Guignard 2010, Redmond 2010, Golczak 2010, Kiser 2009, Kiser 2010, Nikolaeva 2010, Nikolaeva 2011, Gollapalli 2003, Moiseyev 2003, Lyubarsky 2005, Maiti 2006, Poliakov 2011, Nikolaeva 2009, Takahashi 2005, Lopes 2011, Moiseyev 2006, Moiseyev 2008, Yuan 2010, Amann 2012, Travis 2010, Redmond 1998, Redmond 2005]
- Rpe65; further papers [Takahashi 2012, Takahashi 2014, Poliakov 2012, Eroglu 2016]
- RPE65a (isoform); Danio rerio [Takahashi 2011a]
- RPE65c; Danio rerio [Takahashi 2012]
- RPE65c (isoform); Danio rerio [Takahashi 2011a]

References:
[Cooper 1988] Cooper, D.A.; Olson, J.A. Hydrolysis of cis and trans isomers of retinyl palmitate by retinyl ester hydrolase of pig liver (1988), Arch. Biochem. Biophys., 260, 705-711.
[Blaner 1987] Blaner, W.S.; Das, S.R.; Gouras, P.; Flood, M.T. Hydrolysis of 11-cis- and all-trans-retinyl palmitate by homogenates of human retinal epithelial cells (1987), J. Biol. Chem., 262, 53-58.
[Blaner W.S.; Prystowsky 1984] Blaner W.S.; Prystowsky, J.H.; Smith, J.E.; Goodman, D.S. Rat liver retinyl palmitate hydrolase activity. Relationship to cholesteryl oleate and triolein hydrolase activities (1984), Biochim. Biophys. Acta, 794, 419-427.
[Bustamante 1995] Bustamante, J.J.; Ziari, S.; Ramirez, R.D.; Tsin, A.T.C. Retinyl ester hydrolase and the visual cycle in the chicken eye (1995), Am. J. Physiol., 269, R1346-R1350.
[Mata 1998] Mata, J.R.; Mata, N.L.; Tsin, A.T.C. Substrate specificity of retinyl ester hydrolase activity in retinal pigment epithelium (1998), J. Lipid Res., 39, 604-612.
[Mata 1996] Mata, N.L.; Mata, J.R.; Tsin, A.T.C. Comparison of retinyl ester hydrolase activities in bovine liver and retinal pigment epithelium (1996), J. Lipid Res., 37, 1947-1952.
[Jin 2005] Jin, M.; Li, S.; Moghrabi, W.N.; Sun, H.; Travis, G.H. Rpe65 is the retinoid isomerase in bovine retinal pigment epithelium (2005), Cell, 122, 449-459.
[Chen 2006] Chen, Y.; Moiseyev, G.; Takahashi, Y.; Ma, J.X. Impacts of two point mutations of RPE65 from Lebers congenital amaurosis on the stability, subcellular localization and isomerohydrolase activity of RPE65 (2006), FEBS Lett., 580, 4200-4204.
[Takahashi 2006] Takahashi, Y.; Chen, Y.; Moiseyev, G.; Ma, J.X. Two point mutations of RPE65 from patients with retinal dystrophies decrease the stability of RPE65 protein and abolish its isomerohydrolase activity (2006), J. Biol. Chem., 281, 21820-21826.
[Radu 2008] Radu, R.A.; Hu, J.; Peng, J.; Bok, D.; Mata, N.L.; Travis, G.H. Retinal pigment epithelium-retinal G protein receptor-opsin mediates light-dependent translocation of all-trans-retinyl esters for synthesis of visual chromophore in retinal pigment epithelial cells (2008), J. Biol. Chem., 283, 19730-19738.
[Guignard 2010] Guignard, T.J.; Jin, M.; Pequignot, M.O.; Li, S.; Chassigneux, Y.; Chekroud, K.; Guillou, L.; Richard, E.; Hamel, C.P.; Brabet, P. FATP1 inhibits 11-cis retinol formation via interaction with the visual cycle retinoid isomerase RPE65 and LRAT (2010), J. Biol. Chem., 285, 18759-18768.
[Redmond 2010] Redmond, T.M.; Poliakov, E.; Kuo, S.; Chander, P.; Gentleman, S. RPE65, visual cycle retinol isomerase, is not inherently 11-cis-specific: support for a carbocation mechanism of retinol isomerization (2010), J. Biol. Chem., 285, 1919-1927.
[Golczak 2010] Golczak, M.; Kiser, P.D.; Lodowski, D.T.; Maeda, A.; Palczewski, K. Importance of membrane structural integrity for RPE65 retinoid isomerization activity (2010), J. Biol. Chem., 285, 9667-9682.
[Kiser 2009] Kiser, P.D.; Golczak, M.; Lodowski, D.T.; Chance, M.R.; Palczewski, K. Crystal structure of native RPE65, the retinoid isomerase of the visual cycle (2009), Proc. Natl. Acad. Sci. USA, 106, 17325-17330.
[Kiser 2010] Kiser, P.D.; Palczewski, K. Membrane-binding and enzymatic properties of RPE65 (2010), Prog. Retin. Eye Res., 29, 428-442.
[Nikolaeva 2010] Nikolaeva, O.; Takahashi, Y.; Moiseyev, G.; Ma, J.X. Negative charge of the glutamic acid 417 residue is crucial for isomerohydrolase activity of RPE65 (2010), Biochem. Biophys. Res. Commun., 391, 1757-1761.
[Nikolaeva 2011] Nikolaeva, O.; Moiseyev, G.; Rodgers, K.K.; Ma, J.X. Binding to lipid membrane induces conformational changes in RPE65: implications for its isomerohydrolase activity (2011), Biochem. J., 436, 591-597.
[Gollapalli 2003] Gollapalli, D.R.; Maiti, P.; Rando, R.R. RPE65 operates in the vertebrate visual cycle by stereospecifically binding all-trans-retinyl esters (2003), Biochemistry, 42, 11824-11830.
[Moiseyev 2003] Moiseyev, G.; Crouch, R.K.; Goletz, P.; Oatis, J.; Redmond, T.M.; Ma, J.X. Retinyl esters are the substrate for isomerohydrolase (2003), Biochemistry, 42, 2229-2238.
[Lyubarsky 2005] Lyubarsky, A.L.; Savchenko, A.B.; Morocco, S.B.; Daniele, L.L.; Redmond, T.M.; Pugh, E.N. Mole quantity of RPE65 and its productivity in the generation of 11-cis-retinal from retinyl esters in the living mouse eye (2005), Biochemistry, 44, 9880-9888.
[Maiti 2006] Maiti, P.; Kong, J.; Kim, S.R.; Sparrow, J.R.; Allikmets, R.; Rando, R.R. Small molecule RPE65 antagonists limit the visual cycle and prevent lipofuscin formation (2006), Biochemistry, 45, 852-860.
[Poliakov 2011] Poliakov, E.; Parikh, T.; Ayele, M.; Kuo, S.; Chander, P.; Gentleman, S.; Redmond, T.M. Aromatic lipophilic spin traps effectively inhibit RPE65 isomerohydrolase activity (2011), Biochemistry, 50, 6739-6741.
[Nikolaeva 2009] Nikolaeva, O.; Takahashi, Y.; Moiseyev, G.; Ma, J.X. Purified RPE65 shows isomerohydrolase activity after reassociation with a phospholipid membrane (2009), FEBS J., 276, 3020-3030.
[Takahashi 2011a] Takahashi, Y.; Moiseyev, G.; Chen, Y.; Nikolaeva, O.; Ma, J.X. An alternative isomerohydrolase in the retinal Mueller cells of a cone-dominant species (2011), FEBS J., 278, 2913-2926.
[Takahashi 2011b] Takahashi, Y.; Moiseyev, G.; Chen, Y.; Farjo, K.; Nikolaeva, O.; Ma, J.X. An enzymatic mechanism for generating the precursor of endogenous 13-cis retinoic acid in the brain (2011), FEBS J., 278, 973-987.
[Takahashi 2005] Takahashi, Y.; Moiseyev, G.; Chen, Y.; Ma, J.X. Identification of conserved histidines and glutamic acid as key residues for isomerohydrolase activity of RPE65, an enzyme of the visual cycle in the retinal pigment epithelium (2005), FEBS Lett., 579, 5414-5418.
[Lopes 2011] Lopes, V.S.; Gibbs, D.; Libby, R.T.; Aleman, T.S.; Welch, D.L.; Lillo, C.; Jacobson, S.G.; Radu, R.A.; Steel, K.P.; Williams, D.S. The Usher 1B protein, MYO7A, is required for normal localization and function of the visual retinoid cycle enzyme, RPE65 (2011), Hum. Mol. Genet., 20, 2560-2570.
[McBee 2001] McBee, J.K.; Van Hooser, J.P.; Jang, G.F.; Palczewski, K. Isomerization of 11-cis-retinoids to all-trans-retinoids in vitro and in vivo (2001), J. Biol. Chem., 276, 48483-48493.
[Mata 2004] Mata, N.L.; Moghrabi, W.N.; Lee, J.S.; Bui, T.V.; Radu, R.A.; Horwitz, J.; Travis, G.H. Rpe65 is a retinyl ester binding protein that presents insoluble substrate to the isomerase in retinal pigment epithelial cells (2004), J. Biol. Chem., 279, 635-643.
[Moiseyev 2006] Moiseyev, G.; Takahashi, Y.; Chen, Y.; Gentleman, S.; Redmond, T.M.; Crouch, R.K.; Ma, J.X. RPE65 is an iron(II)-dependent isomerohydrolase in the retinoid visual cycle (2006), J. Biol. Chem., 281, 2835-2840.
[Moiseyev 2008] Moiseyev, G.; Takahashi, Y.; Chen, Y.; Kim, S.; Ma, J.X. RPE65 from cone-dominant chicken is a more efficient isomerohydrolase compared with that from rod-dominant species (2008), J. Biol. Chem., 283, 8110-8117.
[Yuan 2010] Yuan, Q.; Kaylor, J.J.; Miu, A.; Bassilian, S.; Whitelegge, J.P.; Travis, G.H. Rpe65 isomerase associates with membranes through an electrostatic interaction with acidic phospholipid headgroups (2010), J. Biol. Chem., 285, 988-999.
[Amann 2012] Amann, P.M.; Luo, C.; Owen, R.W.; Hofmann, C.; Freudenberger, M.; Schadendorf, D.; Eichmueller, S.B.; Bazhin, A.V. Vitamin A metabolism in benign and malignant melanocytic skin cells: importance of lecithin/retinol acyltransferase and RPE65 (2012), J. Cell. Physiol., 227, 718-728.
[Travis 2010] Travis, G.H.; Kaylor, J.; Yuan, Q. Analysis of the retinoid isomerase activities in the retinal pigment epithelium and retina (2010), Methods Mol. Biol., 652, 329-339.
[Redmond 1998] Redmond, T.M.; Yu, S.; Lee, E.; Bok, D.; Hamasaki, D.; Chen, N.; Goletz, P.; Ma, J.X.; Crouch, R.K.; Pfeifer, K. Rpe65 is necessary for production of 11-cis-vitamin A in the retinal visual cycle (1998), Nat. Genet., 20, 344-351.
[Redmond 2005] Redmond, T.M.; Poliakov, E.; Yu, S.; Tsai, J.Y.; Lu, Z.; Gentleman, S. Mutation of key residues of RPE65 abolishes its enzymatic role as isomerohydrolase in the visual cycle (2005), Proc. Natl. Acad. Sci. USA, 102, 13658-13663.
[Takahashi 2012] Takahashi, Y.; Moiseyev, G.; Nikolaeva, O.; Ma, J.X. Identification of the key residues determining the product specificity of isomerohydrolase (2012), Biochemistry, 51, 4217-4225.
[Takahashi 2014] Takahashi, Y.; Moiseyev, G.; Ma, J.X. Identification of key residues determining isomerohydrolase activity of human RPE65 (2014), J. Biol. Chem., 289, 6743-26751.
[Poliakov 2012] Poliakov, E.; Gubin, A.N.; Stearn, O.; Li, Y.; Campos, M.M.; Gentleman, S.; Rogozin, I.B.; Redmond, T.M. Origin and evolution of retinoid isomerization machinery in vertebrate visual cycle: hint from jawless vertebrates (2012), PLoS ONE, 7, e49975.
[Eroglu 2016] Eroglu, A.; Gentleman, S.; Poliakov, E.; Redmond, T.M. Inhibition of RPE65 retinol isomerase activity by inhibitors of lipid metabolism (2016), J. Biol. Chem., 291, 4966-4973 .
[Kolesnikov 2018] Kolesnikov, A.; Tang, P.; Kefalov, V. Examining the role of cone-expressed RPE65 in mouse cone function (2018), Sci. Rep., 8, 14201 .